MNXR143999: reaction in the MetaNetX namespace

Reaction: UDP (MNXM1102128) + Glc-GalNAc-P-Glc-GalNAc-P-Gro-P-ManNAc-GlcNAc-PP-undecaprenol (MNXM167803) + H(+) (MNXM1) = UDP-alpha-D-glucose (MNXM1364019) + GalNAc-P-Glc-GalNAc-P-Gro-P-ManNAc-GlcNAc-PP-undecaprenol (MNXM164784)
Mass and charge balanced.
Compounds:
- UDP (MNXM1102128; chebi:58223), C9H11N2O12P2, charge -3, SMILES O=C1C=CN([C@@H]2O[C@H](COP(=O)([O-])OP(=O)([O-])[O-])[C@@H](O)[C@H]2O)C(=O)N1
- Glc-GalNAc-P-Glc-GalNAc-P-Gro-P-ManNAc-GlcNAc-PP-undecaprenol (MNXM167803; metacycM:CPD-19343), C102H168N4O48P5, charge -5, SMILES CC(=O)N[C@@H]1[C@H](OC2[C@@H](CO)O[C@H](OP(=O)([O-])OP(=O)([O-])OC/C=C(/C)CC/C=C(/C)CC/C=C(/C)CC/C=C(/C)CC/C=C(/C)CC/C=C(/C)CC/C=C(/C)CC/C=C(/C)CC/C=C(\C)CC/C=C(\C)CCC=C(C)C)[C@H](NC(C)=O)[C@H]2O)O[C@H](CO)[C@@H](OP(=O)([O-])OC[C@H](O)COP(=O)([O-])O[C@@H]2O[C@H](CO)[C@H](O)[C@H](O[C@@H]3O[C@H](COP(=O)([O-])O[C@@H]4O[C@H](CO)[C@H](O)[C@H](O[C@@H]5O[C@H](CO)[C@@H](O)[C@H](O)[C@H]5O)[C@H]4NC(C)=O)[C@@H](O)[C@H](O)[C@H]3O)[C@H]2NC(C)=O)[C@@H]1O
- H(+) (MNXM1; mnx:PROTON), H, charge 1, SMILES [H+]
- UDP-alpha-D-glucose (MNXM1364019; chebi:58885), C15H22N2O17P2, charge -2, SMILES O=C1C=CN([C@@H]2O[C@H](COP(=O)([O-])OP(=O)([O-])O[C@H]3O[C@H](CO)[C@@H](O)[C@H](O)[C@H]3O)[C@@H](O)[C@H]2O)C(=O)N1
- GalNAc-P-Glc-GalNAc-P-Gro-P-ManNAc-GlcNAc-PP-undecaprenol (MNXM164784; metacycM:CPD-19342), C96H158N4O43P5, charge -5, SMILES CC(=O)N[C@@H]1[C@H](OC2[C@@H](CO)O[C@H](OP(=O)([O-])OP(=O)([O-])OC/C=C(/C)CC/C=C(/C)CC/C=C(/C)CC/C=C(/C)CC/C=C(/C)CC/C=C(/C)CC/C=C(/C)CC/C=C(/C)CC/C=C(\C)CC/C=C(\C)CCC=C(C)C)[C@H](NC(C)=O)[C@H]2O)O[C@H](CO)[C@@H](OP(=O)([O-])OC[C@H](O)COP(=O)([O-])O[C@@H]2O[C@H](CO)[C@H](O)[C@H](O[C@@H]3O[C@H](COP(=O)([O-])O[C@@H]4O[C@H](CO)[C@H](O)[C@H](O)[C@H]4NC(C)=O)[C@@H](O)[C@H](O)[C@H]3O)[C@H]2NC(C)=O)[C@@H]1O
EC numbers: 2.4.1

The same reaction in each source database:
- MetaCyc RXN-18060: UDP-alpha-D-glucose + GalNAc-P-Glc-GalNAc-P-Gro-P-ManNAc-GlcNAc-PP-undecaprenol => Glc-GalNAc-P-Glc-GalNAc-P-Gro-P-ManNAc-GlcNAc-PP-undecaprenol + UDP + H+
- ModelSEED rxn47750: UDP-glucose + (1-O-phosphoryl-N-acetyl-beta-D-galactosaminyl)-(1->6)-beta-D-glucosyl-(1->3)-(1-O-phosphoryl-N-acetyl-beta-D-galactosaminyl)-sn-glycerophospho-4-O-N-acetyl-beta-D-mannosaminyl-(1->4)-N-acetyl-alpha-D-glucosaminyl-diphospho-ditrans,octacis-undecaprenol = UDP + Glc-GalNAc-P-Glc-GalNAc-P-Gro-P-ManNAc-GlcNAc-PP-undecaprenol
